1-(2-hydroxyethyl)-1-nitrosourea
Mus musculus, Comparative Toxicogenomics Database, MeSH C022146

1-(2-hydroxyethyl)-1-nitrosourea results in increased mutagenesis of gene:
- Hprt1 (PMID 10636004)
